Wnt2
Organism: Rattus norvegicus

Receptors in cell-cell communication lists:
- Fzd1 (Frizzled-1): listed by ConnectomeDB2025; inferred from the human pair; PMID 10557084
- Fzd2 (Frizzled-2): listed by ConnectomeDB2025; inferred from the human pair; PMID 32766155
- Fzd4 (Frizzled-4): listed by ConnectomeDB2025; PMID 18302287
- Fzd5 (Frizzled-5): listed by ConnectomeDB2025; inferred from the human pair; PMID 11092808
- Fzd6: listed by ConnectomeDB2025; inferred from the human pair; PMID 24873871
- Fzd8 (Frizzled-8): listed by ConnectomeDB2025; inferred from the human pair; PMID 23815780
- Fzd9 (Frizzled-9): listed by ConnectomeDB2025; PMID 12138115
- Lrp5: listed by ConnectomeDB2025; inferred from the human pair; PMID 33545636
- Lrp6: listed by ConnectomeDB2025; inferred from the human pair; PMID 20713706